cation channel sperm-associated protein subunit gamma
KEGG ortholog K16894
Symbol: CATSPERG

## Functional classification
  KEGG Orthology (KO) > Brite Hierarchies > Protein families: signaling and cellular processes > Cilium and associated proteins
  KEGG Orthology (KO) > Brite Hierarchies > Protein families: signaling and cellular processes > Ion channels
  Cilium and associated proteins > Motile cilia and associated proteins > Sperm associated proteins
  Ion channels > Voltage-gated cation channels > Calcium channel, sperm-associated (CatSper)

## Genes in model organisms
  Homo sapiens (human): CATSPERG
  Mus musculus (house mouse): Catsperg1, Catsperg2
  Rattus norvegicus (rat): Catsperg

## Cross-references
  TC: 1.A.1.19.1 1.A.1.19.3

## References
  Wang H et al. A novel, single, transmembrane protein CATSPERG is associated with CATSPER1 channel protein. Biol Reprod 81:539-44 (2009) doi:10.1095/biolreprod.109.077107
